A human gene variant entry

## Variations
- mutations; OmimVar: 607218

## Networks
- TLR signaling (nt06517)

## Diseases
- Systemic lupus erythematosus (H00080)

Name of this variant: IRF5 mutation
KEGG variant 3663v1, Homo sapiens
Type: Loss of function
Gene: IRF5  interferon regulatory factor 5 isoform b

## References
- Graham RR et al. A common haplotype of interferon regulatory factor 5 (IRF5) regulates splicing and expression and is associated with increased risk of systemic lupus erythematosus. Nat Genet 38:550-5 (2006) doi:10.1038/ng1782
- Ban T et al. Regulation and role of the transcription factor IRF5 in innate immune responses and systemic lupus erythematosus. Int Immunol 30:529-536 (2018) doi:10.1093/intimm/dxy032
